Pathway: L-arginine biosynthesis
Organism: Thermotoga petrophila (strain ATCC BAA-488 / DSM 13995 / JCM 10881 / RKU-1)

Class: Amino-acid biosynthesis

Regulator: Arginine repressor, gene argR (Tpet_0546), UniProt A5IK44
  Location: Cytoplasm
  Function: Regulates arginine biosynthesis genes.

Sub-pathway: N(2)-acetyl-L-ornithine from L-glutamate
Step 2 of 4: Acetylglutamate kinase, gene argB (Tpet_1071), UniProt A5ILL5, EC 2.7.2.8
  N-acetyl-L-glutamate + ATP = N-acetyl-L-glutamyl 5-phosphate + ADP [RHEA:14629]
  Location: Cytoplasm
  Evidence for the pathway: by sequence model
Step 3 of 4: N-acetyl-gamma-glutamyl-phosphate reductase, gene argC (Tpet_1069), UniProt A5ILL3, EC 1.2.1.38
  N-acetyl-L-glutamate 5-semialdehyde + phosphate + NADP(+) = N-acetyl-L-glutamyl 5-phosphate + NADPH + H(+) [RHEA:21588]
  Location: Cytoplasm
  Evidence for the pathway: by sequence model

Sub-pathway: carbamoyl phosphate from bicarbonate
Step 1 of 1: Carbamoyl phosphate synthase large chain, gene carB (Tpet_0363), UniProt A5IJL8, EC 6.3.4.16, 6.3.5.5
  hydrogencarbonate + L-glutamine + 2 ATP + H2O = carbamoyl phosphate + L-glutamate + 2 ADP + phosphate + 2 H(+) [RHEA:18633]
  hydrogencarbonate + NH4(+) + 2 ATP = carbamoyl phosphate + 2 ADP + phosphate + 2 H(+) [RHEA:18029]
  Cofactors: Mg(2+), Mn(2+)
  Function: Large subunit of the glutamine-dependent carbamoyl phosphate synthetase (CPSase). CPSase catalyzes the formation of carbamoyl phosphate from the ammonia moiety of glutamine, carbonate, and phosphate donated by ATP, constituting the first step of 2 biosynthetic pathways, one leading to arginine and/or urea and the other to pyrimidine nucleotides. The large subunit (synthetase) binds the substrates ammonia (free or transferred from glutamine from the small subunit), hydrogencarbonate and ATP and carries out an ATP-coupled ligase reaction, activating hydrogencarbonate by forming carboxy phosphate which reacts with ammonia to form carbamoyl phosphate.
  Evidence for the pathway: by sequence model

Sub-pathway: L-arginine from L-ornithine and carbamoyl phosphate
Step 1 of 3: Ornithine carbamoyltransferase, gene argF (Tpet_1646), UniProt A5IN78, EC 2.1.3.3
  carbamoyl phosphate + L-ornithine = L-citrulline + phosphate + H(+) [RHEA:19513]
  Location: Cytoplasm
  Evidence for the pathway: by sequence model
Step 2 of 3: Argininosuccinate synthase, gene argG (Tpet_1067), UniProt A5ILL1, EC 6.3.4.5
  L-citrulline + L-aspartate + ATP = 2-(N(omega)-L-arginino)succinate + AMP + diphosphate + H(+) [RHEA:10932]
  Location: Cytoplasm
  Evidence for the pathway: by sequence model
